Caption: A) Mass Spectrometric method for determining the identity of preferred substrate initiating the jamaicamide A biosynthetic pathway []. B) Reductive off-loading of the NRPS tethered dipeptide intermediate in lyngbyatoxin biosynthesis shown to be a 4e- reduction involving two equivalents of NADPH [].
Paper: New Tricks from Ancient Algae: Natural Products Biosynthesis in Marine Cyanobacteria. Adam C. Jones, et al. Curr Opin Chem Biol. ;13(2):216-223. PMC2706127, F2
Pathway figure: A) Mass Spectrometric method for determining the identity of preferred substrate initiating the jamaicamide A biosynthetic pathway
